NCOA1 (nuclear receptor coactivator 1)
Homo sapiens, OmniPath curated transcription factor targets

Targets, with the resources that list them (2):
- CDKN1A (cyclin dependent kinase inhibitor 1A): CollecTRI, DoRothEA, TRRUST; PMID 15286705
- EPO (erythropoietin): CollecTRI, DoRothEA, ExTRI, TRRUST; PMID 20368990
